Automatic matches of the figure's words to Homo sapiens gene names (unchecked): LOX

Caption: Proposed biosynthetic pathway for green leaf volatiles and their counterparts. Complex membrane lipids are hydrolyzed by lipases to form free fatty acids (18:3 and 16:3). Then the free fatty acid is oxygenated by lipoxygenase, and resulting hydroperoxides are cleaved to form (Z)-3-hexenal and free traumatin or dinortraumatin derivatives. In disrupted leaves of Arabidopsis and some other plant species, galactolipids are directly oxygenated by lipoxygenase to form galactolipid-hydroperoxides which are subsequently cleaved by hydroperoxide lyase to form (Z)-3-hexenal and traumatin- and dinortraumatin-containing galactolipids.
Paper: Traumatin- and Dinortraumatin-containing Galactolipids in Arabidopsis. Anna Nakashima, et al. J Biol Chem. 2013 Sep 6;288(36):26078-26088. PMC3764811, FIGURE 1
Pathway figure: Proposed biosynthetic pathway for green leaf volatiles and their counterparts
